5-androstene-3,17-dione
Homo sapiens, Comparative Toxicogenomics Database, MeSH C003528

Interactions in context:
- GSTA1 protein affects the metabolism of 5-androstene-3,17-dione (PMID 11152686)
- GSTA1 protein results in increased metabolism of 5-androstene-3,17-dione (PMID 16280386)
- GSTA3 protein affects the metabolism of 5-androstene-3,17-dione (PMID 18426392)
- [GSTA3 protein affects the metabolism of 5-androstene-3,17-dione] which affects the chemical synthesis of Androstenedione (PMID 18426392)
